DctQ (dctQ, PA5168)

Organism: Pseudomonas aeruginosa PAO1
Location: Cytoplasmic Membrane
General function: C4-dicarboxylate transport

Gene Ontology:
Process: C4-dicarboxylate transport